Causal activity model. Organism: Homo sapiens.

1. DNA-binding transcription factor activity, enabled by IRF2 [direct assay: PMID 28970238]
   input: TLR3 [PMID 28970238]
   part of: regulation of transcription by RNA polymerase II [PMID 28970238]
2. DNA-binding transcription factor activity, enabled by IRF1 [direct assay: PMID 28970238]
   input: TLR3 [PMID 28970238]
   part of: regulation of transcription by RNA polymerase II [PMID 28970238]
3. transcription factor binding, enabled by HCFC2 [physical interaction: PMID 28970238]
   input: IRF1 [PMID 28970238]
4. transcription factor binding, enabled by HCFC2 [physical interaction: PMID 28970238]
   input: IRF2 [PMID 28970238]
5. protein binding, enabled by HCFC2 [physical interaction: PMID 28970238]
   input: SETD1A [PMID 28970238]
6. protein binding, enabled by HCFC2 [physical interaction: PMID 28970238]
   input: RBBP5 [PMID 28970238]
7. protein binding, enabled by HCFC2 [physical interaction: PMID 28970238]
   input: WDR5 [PMID 28970238]
8. protein binding, enabled by IRF1 [physical interaction: PMID 28970238]
   input: HCFC2 [PMID 28970238]
9. protein binding, enabled by IRF2 [physical interaction: PMID 28970238]
   input: HCFC2 [PMID 28970238]
10. activity of IRF1 [direct assay: PMID 28970238]
   is causally upstream of or within toll-like receptor 3 signaling pathway [direct assay: PMID 28970238]
11. activity of IRF2 [direct assay: PMID 28970238]
   is causally upstream of or within toll-like receptor 3 signaling pathway [direct assay: PMID 28970238]
12. activity of TLR3 [direct assay: PMID 28970238]
   is causally upstream of or within toll-like receptor 3 signaling pathway [direct assay: PMID 28970238]
13. protein binding, enabled by SETD1A [physical interaction: PMID 28970238]
   input: HCFC2 [PMID 28970238]
14. protein binding, enabled by RBBP5 [physical interaction: PMID 28970238]
   input: HCFC2 [PMID 28970238]
15. protein binding, enabled by WDR5 [physical interaction: PMID 28970238]
   input: HCFC2 [PMID 28970238]

Gene products: HCFC2, IRF1, IRF2, RBBP5, SETD1A, TLR3, WDR5

Model: enabled by HCFC2 Hsap PMID:28970238